Type XIX RTKs: Leukocyte tyrosine kinase (LTK) receptor family
Organism: Homo sapiens
Source: scConnect, family

Members (2):
ALK, LTK